The two faces of Hippo: targeting the Hippo pathway for regenerative medicine and cancer treatment
The two faces of Hippo: targeting the Hippo pathway for regenerative medicine and cancer treatment. Randy Johnson, et al. Nat Rev Drug Discov. ;13(1):63-79. PMC4167640, F4

YAP and TAZ regulate several cellular properties that are important for the development of cancer and the regulation of stem cell behavior and regeneration. Some of these, such as the promotion of stemness and proliferation are important for cancer development and in regeneration, while others such as the regulation of EMT may be important only for the development of cancer. However, the function of YAP and TAZ in reprogramming mature and differentiated cells during regenerative behavior may be exploited during the development of cancer and help drive EMT and other phenotypes.

Text mining of the figure suggests these Homo sapiens genes: ITK, SLC22A3, YAP1, TAFAZZIN, WWTR1
